Pathway figure: Inborn Errors of the Immune System Associated With Atopy
Paper: Inborn Errors of the Immune System Associated With Atopy. Ryan W. Nelson, et al. Front Immunol. 2022;13:860821. PMC9094424, F2
Automatic matches of the figure's words to Homo sapiens gene names (unchecked): CD4, IL6ST, STAT3, ZNF341, DOCK8, WIPF1, ARPC1B, CARD11, BCL10, MALT1, ZAP70, LAT

Caption: IEI influencing CD4+ T-cell activation and differentiation. (A) Genes noted in red involved in the actin cytoskeleton and formation of the immunological synapse. (B) T-cell receptor (TCR) signaling genes influence the generation of Th2 cells and type 2 inflammation. (C) IEI associated with the IL-6-STAT3 cytokine signaling pathway.
